Ar
Organism: Mus musculus
Protein name: Androgen receptor

Ligands in cell-cell communication lists:
Hmgb1 (High mobility group protein B1): listed by NicheNet v1, Yuzwa 2016; predicted
Androstenedione: listed by MEBOCOST; metabolite nuclear receptor; PMID 16524719, 28457967, 12647261, 20534728, 24861263, 23856005, 18645714, 23258647
Androstenedione (made or released through Cyp17a1): listed by CellChatDB v2; Androstenedione signalling; non-protein signaling
Androsterone: listed by MEBOCOST; metabolite nuclear receptor; PMID 21303972, 24861263, 12647261
Cmtm2b (CKLF-like MARVEL transmembrane domain-containing protein 2B): listed by NicheNet v1; predicted
Ctnnb1 (Catenin beta-1): listed by Ding 2016
DHT (made or released through Srd5a1): listed by CellChatDB v2; DHT signalling; non-protein signaling
DHT (made or released through Srd5a2): listed by CellChatDB v2; DHT signalling; non-protein signaling
DHT (made or released through Srd5a3): listed by CellChatDB v2; DHT signalling; non-protein signaling
Dehydroepiandrosterone: listed by MEBOCOST; metabolite nuclear receptor; PMID 21303972, 24861263, 12647261
Dihydrotestosterone: listed by MEBOCOST; metabolite nuclear receptor
Fgf8 (Fibroblast growth factor 8): listed by NicheNet v1; predicted
Hmgb2 (High mobility group protein B2): listed by NicheNet v1; predicted
Klk1b22 (Kallikrein 1-related peptidase b22): listed by NicheNet v1; predicted
Psap (Prosaposin): listed by LIANA mouse consensus
Rb1 (Retinoblastoma-associated protein): listed by Ding 2016
Rln1 (Prorelaxin 1): listed by NicheNet v1; predicted
Sertad1 (SERTA domain-containing protein 1): listed by LIANA mouse consensus
Testosterone: listed by MEBOCOST; metabolite nuclear receptor
Testosterone (made or released through Akr1d1): listed by CellChatDB v2; Testosterone signalling; non-protein signaling
Testosterone (made or released through Hsd17b12): listed by CellChatDB v2; Testosterone signalling; non-protein signaling
Testosterone (made or released through Hsd17b3): listed by CellChatDB v2; Testosterone signalling; non-protein signaling
Wisp2: listed by NicheNet v1; predicted